pdss2, prenyl (decaprenyl) diphosphate synthase, subunit 2 (Danio rerio)

Lipid-related gene in the LIPID MAPS Proteome Database (LMP011810). Gene ID 436624. UniProt Q6DHQ9.

Synonyms: zgc:92156
GO process: isoprenoid biosynthetic process (IEA)
Domains: Isoprenoid synthase domain; Polyprenyl synthetase; Polyprenyl synthetase-related